Organism: Homo sapiens

Regulation collected from pathway and interaction resources:
GNB2 (Guanine nucleotide-binding protein G(I)/G(S)/G(T) subunit beta-2) activates [this gene product] [CA1; PMID 12114518]
PRKACA (cAMP-dependent protein kinase catalytic subunit alpha) acts on [this gene product] [PhosphoSite, iPTMnet; PMID 23774215]
STX3 (Syntaxin-3) activates [this gene product] [CA1, Cui2007, Wang; PMID 12114518]
hsa-miR-125b targets the mRNA of [this gene product] [miRTarBase; PMID 32435510]
Small molecules without a cited paper, each acts on [this gene product]: 126941, 3009 [CancerDrugsDB]
Phosphorylation at Ser446 by PRKACA [PhosphoSite]
Binding partners, no direction known: DLG4 [DOMINO, HINT, HPRD, LMPID, Lit-BM-17, SPIKE; PMID 11937501, 12435606, 7477295, 8938729]

Intercellular roles and location: adhesion, cell adhesion, intracellular, ion channel, peripheral, plasma membrane, receptor, transmembrane, transporter

Target: KCNA1
Identifier: Q09470
Protein name: Potassium voltage-gated channel subfamily A member 1